notoginsenoside R1
Rattus norvegicus, Comparative Toxicogenomics Database, MeSH C072936

Notoginsenoside R1 results in increased expression of protein:
- Gclc, Hmox1, Nqo1 (PMID 24437944)
- Esr1 (PMID 25738436)
- Txn1 (PMID 31971015)

Notoginsenoside R1 results in increased expression of:
- Esr1, Esr2, Hmox1 (PMID 24720662)
- Bcl2 (PMID 20023602)

Notoginsenoside R1 results in increased phosphorylation of protein:
- Mapk1, Mapk3 (PMID 24437944)

Notoginsenoside R1 results in decreased activity of protein:
- Cyp1a2 (PMID 25834921)

Notoginsenoside R1 results in increased expression of mRNA:
- Esr1 (PMID 25738436)

Notoginsenoside R1 results in increased expression of protein modified form:
- Gsk3b (PMID 24720662)

Notoginsenoside R1 results in decreased expression of protein:
- Mpo (PMID 20023602)

Notoginsenoside R1 affects the localization of protein:
- Nfe2l2 (PMID 24437944)

Notoginsenoside R1 results in decreased expression of:
- Tnf (PMID 20023602)

Interactions in context:
- ABCB11 protein results in increased transport of notoginsenoside R1 (PMID 25297453)
- ABCC2 protein results in increased transport of notoginsenoside R1 (PMID 25297453)
- ABCG2 protein results in increased transport of notoginsenoside R1 (PMID 25297453)
- notoginsenoside R1 inhibits the reaction [APP protein modified form results in decreased expression of BCL2 protein] (PMID 24975829)
- notoginsenoside R1 inhibits the reaction [APP protein modified form results in increased cleavage of CASP3 protein] (PMID 24975829)
- notoginsenoside R1 inhibits the reaction [APP protein modified form results in increased expression of BAX protein] (PMID 24975829)
- notoginsenoside R1 inhibits the reaction [APP protein modified form results in increased phosphorylation of MAPK1 protein] (PMID 24975829)
- notoginsenoside R1 inhibits the reaction [APP protein modified form results in increased phosphorylation of MAPK3 protein] (PMID 24975829)
- notoginsenoside R1 inhibits the reaction [APP protein modified form results in increased phosphorylation of MAPK8 protein] (PMID 24975829)
- notoginsenoside R1 inhibits the reaction [APP protein modified form results in increased phosphorylation of MAPK9 protein] (PMID 24975829)
- 15-Hydroxy-11 alpha,9 alpha-(epoxymethano)prosta-5,13-dienoic Acid inhibits the reaction [notoginsenoside R1 inhibits the reaction [[Oxygen co-treated with [Oxygen deficiency co-treated with Glucose deficiency]] results in decreased expression of ATP5F1D protein]] (PMID 25305180)
- notoginsenoside R1 inhibits the reaction [[Oxygen co-treated with [Oxygen deficiency co-treated with Glucose deficiency]] results in decreased expression of ATP5F1D protein] (PMID 25305180)
- notoginsenoside R1 inhibits the reaction [Acrylamide results in increased expression of BAX protein] (PMID 31971015)
- notoginsenoside R1 inhibits the reaction [[Oxygen co-treated with [Oxygen deficiency co-treated with Glucose deficiency]] results in increased expression of BAX protein] (PMID 25305180)
- 15-Hydroxy-11 alpha,9 alpha-(epoxymethano)prosta-5,13-dienoic Acid inhibits the reaction [notoginsenoside R1 inhibits the reaction [[Oxygen co-treated with [Oxygen deficiency co-treated with Glucose deficiency]] results in decreased expression of BCL2 protein]] (PMID 25305180)
- notoginsenoside R1 inhibits the reaction [Acrylamide results in decreased expression of BCL2 protein] (PMID 31971015)
- notoginsenoside R1 inhibits the reaction [[Oxygen co-treated with [Oxygen deficiency co-treated with Glucose deficiency]] results in decreased expression of BCL2 protein] (PMID 25305180)
- 15-Hydroxy-11 alpha,9 alpha-(epoxymethano)prosta-5,13-dienoic Acid inhibits the reaction [notoginsenoside R1 inhibits the reaction [[Oxygen co-treated with [Oxygen deficiency co-treated with Glucose deficiency]] results in increased cleavage of CASP3 protein]] (PMID 25305180)
- notoginsenoside R1 inhibits the reaction [Acrylamide results in increased expression of CASP3 protein] (PMID 31971015)
- notoginsenoside R1 inhibits the reaction [Hydrogen Peroxide results in increased activity of CASP3 protein] (PMID 24437944)
- notoginsenoside R1 inhibits the reaction [Lipopolysaccharides results in increased activity of CASP3 protein] (PMID 25738436)
- notoginsenoside R1 inhibits the reaction [[Oxygen co-treated with [Oxygen deficiency co-treated with Glucose deficiency]] results in increased activity of CASP3 protein] (PMID 24720662)
- notoginsenoside R1 inhibits the reaction [[Oxygen co-treated with [Oxygen deficiency co-treated with Glucose deficiency]] results in increased cleavage of CASP3 protein] (PMID 25305180)
- notoginsenoside R1 inhibits the reaction [Acrylamide results in increased expression of CASP9 protein] (PMID 31971015)
- notoginsenoside R1 inhibits the reaction [Streptozocin results in decreased activity of CAT protein] (PMID 25503068)
- Cycloheximide inhibits the reaction [notoginsenoside R1 results in increased expression of GCLC protein] (PMID 24437944)
- Dactinomycin inhibits the reaction [notoginsenoside R1 results in increased expression of GCLC protein] (PMID 24437944)
- Fulvestrant inhibits the reaction [notoginsenoside R1 results in increased expression of GCLC protein] (PMID 24437944)
- NFE2L2 promotes the reaction [notoginsenoside R1 results in increased expression of GCLC protein] (PMID 24437944)
- notoginsenoside R1 promotes the reaction [Hydrogen Peroxide results in increased expression of GCLC protein] (PMID 24437944)
- Cycloheximide inhibits the reaction [notoginsenoside R1 results in increased expression of HMOX1 protein] (PMID 24437944)
- Dactinomycin inhibits the reaction [notoginsenoside R1 results in increased expression of HMOX1 protein] (PMID 24437944)
- Fulvestrant inhibits the reaction [notoginsenoside R1 results in increased expression of HMOX1 protein] (PMID 24437944)
- NFE2L2 promotes the reaction [notoginsenoside R1 results in increased expression of HMOX1 protein] (PMID 24437944)
- notoginsenoside R1 promotes the reaction [Hydrogen Peroxide results in increased expression of HMOX1 protein] (PMID 24437944)
- 1,3-bis(4-hydroxyphenyl)-4-methyl-5-(4-(2-piperidinylethoxy)phenol)-1H-pyrazole inhibits the reaction [notoginsenoside R1 inhibits the reaction [Lipopolysaccharides results in increased expression of IL1B mRNA]] (PMID 25738436)
- Fulvestrant inhibits the reaction [notoginsenoside R1 inhibits the reaction [Lipopolysaccharides results in increased expression of IL1B mRNA]] (PMID 25738436)
- notoginsenoside R1 inhibits the reaction [Lipopolysaccharides results in increased expression of IL1B mRNA] (PMID 25738436)
- 1,3-bis(4-hydroxyphenyl)-4-methyl-5-(4-(2-piperidinylethoxy)phenol)-1H-pyrazole inhibits the reaction [notoginsenoside R1 inhibits the reaction [Lipopolysaccharides results in increased expression of IL6 mRNA]] (PMID 25738436)
- Fulvestrant inhibits the reaction [notoginsenoside R1 inhibits the reaction [Lipopolysaccharides results in increased expression of IL6 mRNA]] (PMID 25738436)
- notoginsenoside R1 inhibits the reaction [Lipopolysaccharides results in increased expression of IL6 mRNA] (PMID 25738436)
- notoginsenoside R1 inhibits the reaction [Lipopolysaccharides results in increased secretion of IL6 protein] (PMID 17655881)
- notoginsenoside R1 inhibits the reaction [Streptozocin results in increased activity of ILK protein] (PMID 25503068)
- notoginsenoside R1 inhibits the reaction [Lipopolysaccharides results in increased expression of ITGAM protein] (PMID 17655881)
- notoginsenoside R1 inhibits the reaction [Lipopolysaccharides results in increased expression of ITGB2 protein] (PMID 17655881)
- Fulvestrant inhibits the reaction [notoginsenoside R1 results in increased phosphorylation of MAPK1 protein] (PMID 24437944)
- notoginsenoside R1 inhibits the reaction [[Oxygen deficiency co-treated with Carbon Dioxide] results in increased expression of MAPK1 mRNA] (PMID 25004876)
- notoginsenoside R1 inhibits the reaction [[Oxygen deficiency co-treated with Carbon Dioxide] results in increased phosphorylation of MAPK1 protein] (PMID 25004876)
- Fulvestrant inhibits the reaction [notoginsenoside R1 results in increased phosphorylation of MAPK3 protein] (PMID 24437944)
- notoginsenoside R1 inhibits the reaction [[Oxygen deficiency co-treated with Carbon Dioxide] results in increased expression of MAPK3 mRNA] (PMID 25004876)
- notoginsenoside R1 inhibits the reaction [[Oxygen deficiency co-treated with Carbon Dioxide] results in increased phosphorylation of MAPK3 protein] (PMID 25004876)
- NFE2L2 promotes the reaction [notoginsenoside R1 results in increased expression of NQO1 protein] (PMID 24437944)
- notoginsenoside R1 promotes the reaction [Hydrogen Peroxide affects the localization of NFE2L2 protein] (PMID 24437944)
- notoginsenoside R1 inhibits the reaction [Lipopolysaccharides results in increased degradation of NFKBIA protein] (PMID 25738436)
- notoginsenoside R1 results in increased phosphorylation of and results in increased activity of NOS2 protein (PMID 26045775)
- [notoginsenoside R1 results in increased phosphorylation of and results in increased activity of NOS2 protein] which results in increased chemical synthesis of Nitric Oxide (PMID 26045775)
- Cycloheximide inhibits the reaction [notoginsenoside R1 results in increased expression of NQO1 protein] (PMID 24437944)
- Dactinomycin inhibits the reaction [notoginsenoside R1 results in increased expression of NQO1 protein] (PMID 24437944)
- Fulvestrant inhibits the reaction [notoginsenoside R1 results in increased expression of NQO1 protein] (PMID 24437944)
- notoginsenoside R1 promotes the reaction [Hydrogen Peroxide results in increased expression of NQO1 protein] (PMID 24437944)
- 15-Hydroxy-11 alpha,9 alpha-(epoxymethano)prosta-5,13-dienoic Acid inhibits the reaction [notoginsenoside R1 inhibits the reaction [[Oxygen co-treated with [Oxygen deficiency co-treated with Glucose deficiency]] results in increased phosphorylation of PPP1R12A protein]] (PMID 25305180)
- notoginsenoside R1 inhibits the reaction [[Oxygen co-treated with [Oxygen deficiency co-treated with Glucose deficiency]] results in increased phosphorylation of PPP1R12A protein] (PMID 25305180)
- 1,3-bis(4-hydroxyphenyl)-4-methyl-5-(4-(2-piperidinylethoxy)phenol)-1H-pyrazole inhibits the reaction [notoginsenoside R1 inhibits the reaction [Lipopolysaccharides results in increased phosphorylation of and affects the localization of RELA protein]] (PMID 25738436)
- notoginsenoside R1 inhibits the reaction [Lipopolysaccharides results in increased phosphorylation of and affects the localization of RELA protein] (PMID 25738436)
- notoginsenoside R1 inhibits the reaction [[Oxygen co-treated with [Oxygen deficiency co-treated with Glucose deficiency]] results in increased expression of ROCK1 protein] (PMID 25305180)
- SLCO1B2 protein binds to and results in increased transport of notoginsenoside R1 (PMID 25297453)
- 1,3-bis(4-hydroxyphenyl)-4-methyl-5-(4-(2-piperidinylethoxy)phenol)-1H-pyrazole inhibits the reaction [notoginsenoside R1 inhibits the reaction [Lipopolysaccharides results in increased expression of TNF mRNA]] (PMID 25738436)
- Fulvestrant inhibits the reaction [notoginsenoside R1 inhibits the reaction [Lipopolysaccharides results in increased expression of TNF mRNA]] (PMID 25738436)
- notoginsenoside R1 inhibits the reaction [Lipopolysaccharides results in increased expression of TNF mRNA] (PMID 25738436)
- notoginsenoside R1 inhibits the reaction [Acrylamide results in decreased expression of TXN1 protein] (PMID 31971015)

Effects on cell and tissue processes:
- notoginsenoside R1 affects activation of protein kinase B activity, in Cerebral Cortex, Neurons (PMID 24720662)
- notoginsenoside R1 inhibits the reaction [Acrylamide results in decreased cellular metabolic process], in PC12 Cells (PMID 31971015)
- notoginsenoside R1 results in increased cellular metabolic process, in PC12 Cells (PMID 31971015)
- notoginsenoside R1 inhibits the reaction [Hydrogen Peroxide results in increased DNA metabolic process], in PC12 Cells (PMID 24437944)
- notoginsenoside R1 inhibits the reaction [[Hydrogen Peroxide results in increased DNA metabolic process] which results in increased abundance of 8-Hydroxy-2'-Deoxyguanosine], in PC12 Cells (PMID 24437944)
- notoginsenoside R1 inhibits the reaction [[Oxygen co-treated with [Oxygen deficiency co-treated with Glucose deficiency]] results in increased DNA metabolic process], in Cerebral Cortex, Neurons (PMID 24720662)
- notoginsenoside R1 inhibits the reaction [[[Oxygen co-treated with [Oxygen deficiency co-treated with Glucose deficiency]] results in increased DNA metabolic process] which results in increased abundance of 8-Hydroxy-2'-Deoxyguanosine], in Cerebral Cortex, Neurons (PMID 24720662)
- Cycloheximide inhibits the reaction [notoginsenoside R1 results in increased glutathione metabolic process], in PC12 Cells (PMID 24437944)
- Cycloheximide inhibits the reaction [[notoginsenoside R1 results in increased glutathione metabolic process] which results in increased abundance of Glutathione], in PC12 Cells (PMID 24437944)
- Dactinomycin inhibits the reaction [notoginsenoside R1 results in increased glutathione metabolic process], in PC12 Cells (PMID 24437944)
- Dactinomycin inhibits the reaction [[notoginsenoside R1 results in increased glutathione metabolic process] which results in increased abundance of Glutathione], in PC12 Cells (PMID 24437944)
- Fulvestrant inhibits the reaction [notoginsenoside R1 results in increased glutathione metabolic process], in PC12 Cells (PMID 24437944)
- Fulvestrant inhibits the reaction [[notoginsenoside R1 results in increased glutathione metabolic process] which results in increased abundance of Glutathione], in PC12 Cells (PMID 24437944)
- NFE2L2 promotes the reaction [notoginsenoside R1 results in increased glutathione metabolic process], in PC12 Cells (PMID 24437944)
- NFE2L2 promotes the reaction [[notoginsenoside R1 results in increased glutathione metabolic process] which results in increased abundance of Glutathione], in PC12 Cells (PMID 24437944)
- notoginsenoside R1 inhibits the reaction [Hydrogen Peroxide results in increased glutathione metabolic process], in PC12 Cells (PMID 24437944)
- notoginsenoside R1 inhibits the reaction [[Hydrogen Peroxide results in increased glutathione metabolic process] which results in decreased abundance of Glutathione], in PC12 Cells (PMID 24437944)
- notoginsenoside R1 results in increased glutathione metabolic process, in PC12 Cells (PMID 24437944)
- [notoginsenoside R1 results in increased glutathione metabolic process] which results in increased abundance of Glutathione, in PC12 Cells (PMID 24437944)
- notoginsenoside R1 inhibits the reaction [Hydrogen Peroxide results in increased lipid oxidation], in PC12 Cells (PMID 24437944)
- notoginsenoside R1 inhibits the reaction [[Hydrogen Peroxide results in increased lipid oxidation] which results in increased abundance of Malondialdehyde], in PC12 Cells (PMID 24437944)
- notoginsenoside R1 inhibits the reaction [[Oxygen co-treated with [Oxygen deficiency co-treated with Glucose deficiency]] results in increased lipid oxidation], in Cerebral Cortex, Neurons (PMID 24720662)
- notoginsenoside R1 inhibits the reaction [[[Oxygen co-treated with [Oxygen deficiency co-treated with Glucose deficiency]] results in increased lipid oxidation] which results in increased abundance of Malondialdehyde], in Cerebral Cortex, Neurons (PMID 24720662)
- notoginsenoside R1 inhibits the reaction [Streptozocin results in increased lipid oxidation], in Serum (PMID 25503068)
- notoginsenoside R1 inhibits the reaction [Streptozocin results in increased lipid oxidation], in Kidney Cortex (PMID 25503068)
- [Rifampin results in decreased organic anion transport] which results in decreased transport of notoginsenoside R1, in Liver, Bile (PMID 25297453)
- [[Rifampin results in decreased organic anion transport] which results in decreased transport of notoginsenoside R1] which results in increased renal tubular secretion, in Kidney, Urine (PMID 25297453)
- 2-(4-morpholinyl)-8-phenyl-4H-1-benzopyran-4-one inhibits the reaction [notoginsenoside R1 inhibits the reaction [[Oxygen co-treated with [Oxygen deficiency co-treated with Glucose deficiency]] results in increased positive regulation of apoptotic DNA fragmentation]], in Cerebral Cortex, Neurons, Cells, Cultured (PMID 24720662)
- Fulvestrant inhibits the reaction [notoginsenoside R1 inhibits the reaction [[Oxygen co-treated with [Oxygen deficiency co-treated with Glucose deficiency]] results in increased positive regulation of apoptotic DNA fragmentation]], in Cerebral Cortex, Neurons, Cells, Cultured (PMID 24720662)
- notoginsenoside R1 inhibits the reaction [[Oxygen co-treated with [Oxygen deficiency co-treated with Glucose deficiency]] results in increased positive regulation of apoptotic DNA fragmentation], in Cerebral Cortex, Neurons, Cells, Cultured (PMID 24720662)
- tin protoporphyrin IX inhibits the reaction [notoginsenoside R1 inhibits the reaction [[Oxygen co-treated with [Oxygen deficiency co-treated with Glucose deficiency]] results in increased positive regulation of apoptotic DNA fragmentation]], in Cerebral Cortex, Neurons, Cells, Cultured (PMID 24720662)
- 1,3-bis(4-hydroxyphenyl)-4-methyl-5-(4-(2-piperidinylethoxy)phenol)-1H-pyrazole inhibits the reaction [notoginsenoside R1 inhibits the reaction [Lipopolysaccharides results in increased positive regulation of apoptotic process]], in Myocytes, Cardiac, Cell Line (PMID 25738436)
- 15-Hydroxy-11 alpha,9 alpha-(epoxymethano)prosta-5,13-dienoic Acid inhibits the reaction [notoginsenoside R1 inhibits the reaction [[Oxygen co-treated with [Oxygen deficiency co-treated with Glucose deficiency]] results in increased positive regulation of apoptotic process]], in Myocytes, Cardiac, Cell Line (PMID 25305180)
- [astragaloside A co-treated with notoginsenoside R1 co-treated with ginsenoside Rb1 co-treated with ginsenoside Rg1] inhibits the reaction [cobaltous chloride results in increased positive regulation of apoptotic process], in PC12 Cells (PMID 23073196)
- Fulvestrant inhibits the reaction [notoginsenoside R1 inhibits the reaction [Lipopolysaccharides results in increased positive regulation of apoptotic process]], in Myocytes, Cardiac, Cell Line (PMID 25738436)
- notoginsenoside R1 inhibits the reaction [APP protein modified form results in increased positive regulation of apoptotic process], in PC12 Cells (PMID 24975829)
- notoginsenoside R1 inhibits the reaction [cobaltous chloride results in increased positive regulation of apoptotic process], in PC12 Cells (PMID 23073196)
- notoginsenoside R1 inhibits the reaction [Hydrogen Peroxide results in increased positive regulation of apoptotic process], in PC12 Cells (PMID 24437944)
- notoginsenoside R1 inhibits the reaction [Lipopolysaccharides results in increased positive regulation of apoptotic process], in Myocytes, Cardiac, Cell Line (PMID 25738436)
- notoginsenoside R1 inhibits the reaction [[Oxygen co-treated with [Oxygen deficiency co-treated with Glucose deficiency]] results in increased positive regulation of apoptotic process], in Myocytes, Cardiac, Cell Line (PMID 25305180)
- notoginsenoside R1 results in decreased positive regulation of apoptotic process, in Kidney (PMID 20023602)
- notoginsenoside R1 inhibits the reaction [[Oxygen co-treated with [Oxygen deficiency co-treated with Glucose deficiency]] results in decreased positive regulation of ATP biosynthetic process], in Myocytes, Cardiac, Cell Line (PMID 25305180)
- notoginsenoside R1 inhibits the reaction [Lipopolysaccharides results in decreased positive regulation of blood circulation], in Mesentery, Microvessels (PMID 17655881)
- Fulvestrant inhibits the reaction [notoginsenoside R1 inhibits the reaction [Hydrogen Peroxide results in increased positive regulation of cell death]], in PC12 Cells (PMID 24437944)
- NFE2L2 promotes the reaction [notoginsenoside R1 inhibits the reaction [Hydrogen Peroxide results in increased positive regulation of cell death]], in PC12 Cells (PMID 24437944)
- notoginsenoside R1 inhibits the reaction [APP protein modified form results in increased positive regulation of cell death], in Cerebral Cortex, Neurons, Cells, Cultured (PMID 24975829)
- notoginsenoside R1 inhibits the reaction [Streptozocin results in decreased positive regulation of glutathione peroxidase activity], in Serum (PMID 25503068)
- notoginsenoside R1 inhibits the reaction [Streptozocin results in decreased positive regulation of glutathione peroxidase activity], in Kidney Cortex (PMID 25503068)
- notoginsenoside R1 inhibits the reaction [Lipopolysaccharides results in increased positive regulation of hydrogen peroxide biosynthetic process], in Mesentery, Microvessels, Neutrophils (PMID 17655881)
- 1,3-bis(4-hydroxyphenyl)-4-methyl-5-(4-(2-piperidinylethoxy)phenol)-1H-pyrazole inhibits the reaction [notoginsenoside R1 inhibits the reaction [Lipopolysaccharides results in increased positive regulation of inflammatory response]], in Myocytes, Cardiac, Cell Line (PMID 25738436)
- Fulvestrant inhibits the reaction [notoginsenoside R1 inhibits the reaction [Lipopolysaccharides results in increased positive regulation of inflammatory response]], in Myocytes, Cardiac, Cell Line (PMID 25738436)
- notoginsenoside R1 inhibits the reaction [Lipopolysaccharides results in increased positive regulation of inflammatory response], in Myocytes, Cardiac, Cell Line (PMID 25738436)
- notoginsenoside R1 results in increased positive regulation of intestinal absorption, in Intestines (PMID 22561891)
- [notoginsenoside R1 results in increased positive regulation of intestinal absorption] which results in increased uptake of geniposide, in Intestines (PMID 22561891)
- Fulvestrant inhibits the reaction [notoginsenoside R1 results in increased positive regulation of intracellular estrogen receptor signaling pathway], in PC12 Cells (PMID 24437944)
- notoginsenoside R1 results in increased positive regulation of intracellular estrogen receptor signaling pathway, in PC12 Cells (PMID 24437944)
- notoginsenoside R1 inhibits the reaction [Lipopolysaccharides results in increased positive regulation of leukocyte cell-cell adhesion], in Mesentery, Venules, Endothelial Cells (PMID 17655881)
- notoginsenoside R1 inhibits the reaction [Lipopolysaccharides results in increased positive regulation of leukocyte chemotaxis], in Mesentery, Microvessels (PMID 17655881)
- notoginsenoside R1 inhibits the reaction [Lipopolysaccharides results in increased positive regulation of mast cell degranulation], in Mesentery, Microvessels (PMID 17655881)
- [astragaloside A co-treated with notoginsenoside R1 co-treated with ginsenoside Rb1 co-treated with ginsenoside Rg1] inhibits the reaction [cobaltous chloride results in decreased positive regulation of mitochondrial membrane potential], in PC12 Cells (PMID 23073196)
- notoginsenoside R1 inhibits the reaction [APP protein modified form results in decreased positive regulation of mitochondrial membrane potential], in PC12 Cells (PMID 24975829)
- notoginsenoside R1 inhibits the reaction [cobaltous chloride results in decreased positive regulation of mitochondrial membrane potential], in PC12 Cells (PMID 23073196)
- notoginsenoside R1 inhibits the reaction [Hydrogen Peroxide results in decreased positive regulation of mitochondrial membrane potential], in PC12 Cells (PMID 24437944)
- notoginsenoside R1 inhibits the reaction [[Oxygen co-treated with [Oxygen deficiency co-treated with Glucose deficiency]] results in decreased positive regulation of mitochondrial membrane potential], in Cerebral Cortex, Neurons (PMID 24720662)
- 15-Hydroxy-11 alpha,9 alpha-(epoxymethano)prosta-5,13-dienoic Acid inhibits the reaction [notoginsenoside R1 inhibits the reaction [[Oxygen co-treated with [Oxygen deficiency co-treated with Glucose deficiency]] results in decreased positive regulation of mitochondrion organization]], in Myocytes, Cardiac, Cell Line (PMID 25305180)
- notoginsenoside R1 inhibits the reaction [[Oxygen co-treated with [Oxygen deficiency co-treated with Glucose deficiency]] results in decreased positive regulation of mitochondrion organization], in Myocytes, Cardiac, Cell Line (PMID 25305180)
- notoginsenoside R1 results in decreased positive regulation of NF-kappaB transcription factor activity, in Kidney (PMID 20023602)
- notoginsenoside R1 inhibits the reaction [APP protein modified form results in increased positive regulation of p38MAPK cascade], in PC12 Cells (PMID 24975829)
- notoginsenoside R1 results in decreased positive regulation of p38MAPK cascade, in Kidney (PMID 20023602)
- Fulvestrant inhibits the reaction [notoginsenoside R1 results in increased positive regulation of protein kinase B signaling], in PC12 Cells (PMID 24437944)
- notoginsenoside R1 results in increased positive regulation of protein kinase B signaling, in PC12 Cells (PMID 24437944)
- [astragaloside A co-treated with notoginsenoside R1 co-treated with ginsenoside Rb1 co-treated with ginsenoside Rg1] inhibits the reaction [cobaltous chloride results in increased positive regulation of reactive oxygen species biosynthetic process], in PC12 Cells (PMID 23073196)
- notoginsenoside R1 inhibits the reaction [APP protein modified form results in increased positive regulation of reactive oxygen species biosynthetic process], in PC12 Cells (PMID 24975829)
- notoginsenoside R1 inhibits the reaction [cobaltous chloride results in increased positive regulation of reactive oxygen species biosynthetic process], in PC12 Cells (PMID 23073196)
- notoginsenoside R1 inhibits the reaction [Hydrogen Peroxide results in increased positive regulation of reactive oxygen species biosynthetic process], in PC12 Cells (PMID 24437944)
- notoginsenoside R1 inhibits the reaction [[Oxygen co-treated with [Oxygen deficiency co-treated with Glucose deficiency]] results in increased positive regulation of superoxide anion generation], in Cerebral Cortex, Neurons, Cells, Cultured, Mitochondria (PMID 24720662)
- notoginsenoside R1 inhibits the reaction [Streptozocin results in decreased positive regulation of superoxide dismutase activity], in Serum (PMID 25503068)
- notoginsenoside R1 inhibits the reaction [Streptozocin results in decreased positive regulation of superoxide dismutase activity], in Kidney Cortex (PMID 25503068)
- 2-(2-amino-3-methoxyphenyl)-4H-1-benzopyran-4-one inhibits the reaction [notoginsenoside R1 results in increased positive regulation of transcription from RNA polymerase II promoter in response to oxidative stress], in PC12 Cells (PMID 24437944)
- 2-(4-morpholinyl)-8-phenyl-4H-1-benzopyran-4-one inhibits the reaction [notoginsenoside R1 results in increased positive regulation of transcription from RNA polymerase II promoter in response to oxidative stress], in PC12 Cells (PMID 24437944)
- Fulvestrant inhibits the reaction [notoginsenoside R1 results in increased positive regulation of transcription from RNA polymerase II promoter in response to oxidative stress], in PC12 Cells (PMID 24437944)
- notoginsenoside R1 promotes the reaction [Hydrogen Peroxide results in increased positive regulation of transcription from RNA polymerase II promoter in response to oxidative stress], in PC12 Cells (PMID 24437944)
- notoginsenoside R1 results in increased positive regulation of transcription from RNA polymerase II promoter in response to oxidative stress, in PC12 Cells (PMID 24437944)
- [notoginsenoside R1 co-treated with U 0126] inhibits the reaction [[Oxygen deficiency co-treated with Carbon Dioxide] results in increased positive regulation of vasoconstriction], in Pulmonary Artery (PMID 25004876)
- notoginsenoside R1 inhibits the reaction [[Oxygen deficiency co-treated with Carbon Dioxide] results in increased positive regulation of vasoconstriction], in Pulmonary Artery (PMID 25004876)
- notoginsenoside R1 inhibits the reaction [Hydrogen Peroxide results in increased protein oxidation], in PC12 Cells (PMID 24437944)
- notoginsenoside R1 inhibits the reaction [[Oxygen co-treated with [Oxygen deficiency co-treated with Glucose deficiency]] results in increased protein oxidation], in Cerebral Cortex, Neurons (PMID 24720662)
- notoginsenoside R1 inhibits the reaction [[Acrylamide results in increased reactive oxygen species metabolic process] which results in increased abundance of Reactive Oxygen Species], in PC12 Cells, Intracellular Space (PMID 31971015)
- 15-Hydroxy-11 alpha,9 alpha-(epoxymethano)prosta-5,13-dienoic Acid inhibits the reaction [notoginsenoside R1 inhibits the reaction [[Oxygen co-treated with [Oxygen deficiency co-treated with Glucose deficiency]] results in decreased regulation of actin cytoskeleton organization]], in Myocytes, Cardiac, Cell Line (PMID 25305180)
- notoginsenoside R1 inhibits the reaction [[Oxygen co-treated with [Oxygen deficiency co-treated with Glucose deficiency]] results in decreased regulation of actin cytoskeleton organization], in Myocytes, Cardiac, Cell Line (PMID 25305180)
- notoginsenoside R1 inhibits the reaction [Acrylamide affects regulation of mitochondrial membrane potential], in PC12 Cells, Mitochondria (PMID 31971015)
